Melanosome_assembly
Type: phenotype
Organism: Homo sapiens
Identifier: SIGNOR-PH180

Curated causal relations that act on it:
1. AP-3 complex (complex: AP3B1, AP3D1, AP3S1, AP3M1) up-regulates Melanosome_assembly (phenotype) (indirect).
  Evidence (PMID 22203680; Homo sapiens): Lysosome-related organelles (LROs) 6 are present in a range of cells in multicellular eukaryotes and include lytic granules, lung lamellar bodies, platelet-dense granules, and melanosomes (1.). The melanosome of the pigment cells in the skin and eye is the best studied of the LROs (1., 2.). The biogenesis of the melanosome and other LROs requires the AP-3 adaptor complex, the class C Vps complex, and three BLOC (biogenesis of lysosome-related organelles complex) complexes
2. BLOC-1 (complex: SNAPIN, BLOC1S1, BLOC1S3, BLOC1S2, BLOC1S5, DTNBP1, BLOC1S4, BLOC1S6) up-regulates Melanosome_assembly (phenotype) (indirect).
  Evidence (PMID 22203680; Homo sapiens, melanocyte): Lysosome-related organelles (LROs) 6 are present in a range of cells in multicellular eukaryotes and include lytic granules, lung lamellar bodies, platelet-dense granules, and melanosomes (1.). The melanosome of the pigment cells in the skin and eye is the best studied of the LROs (1., 2.). The biogenesis of the melanosome and other LROs requires the AP-3 adaptor complex, the class C Vps complex, and three BLOC (biogenesis of lysosome-related organelles complex) complexes
3. Neuronal AP-3 (complex: AP3D1, AP3M2, AP3S2, AP3B2) up-regulates Melanosome_assembly (phenotype) (indirect).
  Evidence (PMID 22203680; Homo sapiens): Lysosome-related organelles (LROs) 6 are present in a range of cells in multicellular eukaryotes and include lytic granules, lung lamellar bodies, platelet-dense granules, and melanosomes (1.). The melanosome of the pigment cells in the skin and eye is the best studied of the LROs (1., 2.). The biogenesis of the melanosome and other LROs requires the AP-3 adaptor complex, the class C Vps complex, and three BLOC (biogenesis of lysosome-related organelles complex) complexes